# NAC032 regulon

Organism: Arabidopsis thaliana
Source: PlantRegMap

Targets (418):
- LHY (AT1G01060), Homeodomain-like superfamily protein: ChIP-seq (seedling)
- AT1G01225, NC domain-containing protein-like protein: ChIP-seq (seedling)
- AN (AT1G01510), NAD(P)-binding Rossmann-fold superfamily protein: ChIP-seq (seedling)
- AT1G01640, BTB/POZ domain-containing protein: ChIP-seq (seedling)
- AT1G01760, denosine deaminases acting on tRNA: ChIP-seq (seedling)
- PFC1 (AT1G01860), Ribosomal RNA adenine dimethylase family protein: ChIP-seq (seedling)
- AT1G02260, Divalent ion symporter: ChIP-seq (seedling)
- AT1G03030, P-loop containing nucleoside triphosphate hydrolases superfamily protein: ChIP-seq (seedling)
- ERF10 (AT1G03800), ERF domain protein 10: ChIP-seq (seedling)
- AT1G04778, uncharacterized protein: ChIP-seq (seedling)
- AT1G05910, cell division cycle protein 48-related / CDC48-like protein: ChIP-seq (seedling)
- ORA59 (AT1G06160), octadecanoid-responsive AP2/ERF 59: ChIP-seq (seedling)
- EXO70B2 (AT1G07000), exocyst subunit exo70 family protein B2: ChIP-seq (seedling)
- AT1G07830, ribosomal protein L29 family protein: ChIP-seq (seedling)
- CRT1b (AT1G09210), calreticulin 1b: ChIP-seq (seedling)
- AT1G09421, ncRNA: ChIP-seq (seedling)
- U2A' (AT1G09760), U2 small nuclear ribonucleoprotein A: ChIP-seq (seedling)
- FD1 (AT1G10960), ferredoxin 1: ChIP-seq (seedling)
- AT1G11210, cotton fiber protein, putative (DUF761): ChIP-seq (seedling)
- AT1G11900, Tetratricopeptide repeat (TPR)-like superfamily protein: ChIP-seq (seedling)
- RPF1 (AT1G12700), RNA processing FACTOR: ChIP-seq (seedling)
- QUL1 (AT1G13860), QUASIMODO2 LIKE 1: ChIP-seq (seedling)
- AT1G14060, GCK domain-containing protein: ChIP-seq (seedling)
- AT1G14070: ChIP-seq (seedling)
- AT1G14185, Glucose-methanol-choline (GMC) oxidoreductase family protein: ChIP-seq (seedling)
- MIOX1 (AT1G14520), myo-inositol oxygenase 1: ChIP-seq (seedling)
- AT1G15165, RING/FYVE/PHD zinc finger superfamily protein: ChIP-seq (seedling)
- AT1G15175, ncRNA: ChIP-seq (seedling)
- AT1G15180, MATE efflux family protein: ChIP-seq (seedling)
- PWP2 (AT1G15440), periodic tryptophan protein 2: ChIP-seq (seedling)
- GA3OX1 (AT1G15550), gibberellin 3-oxidase 1: ChIP-seq (seedling)
- CENP-C (AT1G15660), centromere protein C: ChIP-seq (seedling)
- WAKL1 (AT1G16120), wall associated kinase-like 1: ChIP-seq (seedling)
- RAD23A (AT1G16190), Rad23 UV excision repair protein family: ChIP-seq (seedling)
- UP6 (AT1G16730), uncharacterized protein: ChIP-seq (seedling)
- AT1G16740, Ribosomal protein L20: ChIP-seq (seedling)
- AT1G17620, Late embryogenesis abundant (LEA) hydroxyproline-rich glycoprotein family: ChIP-seq (seedling)
- GER2 (AT1G17890), NAD(P)-binding Rossmann-fold superfamily protein: ChIP-seq (seedling)
- BEE1 (AT1G18400), BR enhanced expression 1: ChIP-seq (seedling)
- AT1G19210, Integrase-type DNA-binding superfamily protein: ChIP-seq (seedling)
- AT1G19930, Galactose oxidase/kelch repeat superfamily protein: ChIP-seq (seedling)
- AT1G21680, DPP6 N-terminal domain-like protein: ChIP-seq (seedling)
- FRO3 (AT1G23020), ferric reduction oxidase 3: ChIP-seq (seedling)
- SPDS1 (AT1G23820), spermidine synthase: ChIP-seq (seedling)
- AT1G25375, Metallo-hydrolase/oxidoreductase superfamily protein: ChIP-seq (seedling)
- AT1G26330, DNA binding protein: ChIP-seq (seedling)
- AT1G26900, Pentatricopeptide repeat (PPR) superfamily protein: ChIP-seq (seedling)
- AT1G27180, disease resistance protein (TIR-NBS-LRR class): ChIP-seq (seedling)
- AT1G27480, alpha/beta-Hydrolases superfamily protein: ChIP-seq (seedling)
- BBX13 (AT1G28050), B-box type zinc finger protein with CCT domain-containing protein: ChIP-seq (seedling)
- AT1G30090, Galactose oxidase/kelch repeat superfamily protein: ChIP-seq (seedling)
- MIR167d (AT1G31173), ncRNA: ChIP-seq (seedling)
- AT1G31410, putrescine-binding periplasmic protein-like protein: ChIP-seq (seedling)
- PUT1 (AT1G31820), Amino acid permease family protein: ChIP-seq (seedling)
- AT1G32690, DUF740 family protein: ChIP-seq (seedling)
- AT1G33475, SNARE-like superfamily protein: ChIP-seq (seedling)
- AT1G35250, Thioesterase superfamily protein: ChIP-seq (seedling)
- AT1G35350, EXS (ERD1/XPR1/SYG1) family protein: ChIP-seq (seedling)
- ACC2 (AT1G36180), acetyl-CoA carboxylase 2: ChIP-seq (seedling)
- AT1G44820, Peptidase M20/M25/M40 family protein: ChIP-seq (seedling)
- AT1G45170, outer envelope pore 24B-like protein: ChIP-seq (seedling)
- RLP7 (AT1G47890), receptor like protein 7: ChIP-seq (seedling)
- AT1G48200, uncharacterized protein: ChIP-seq (seedling)
- HON5 (AT1G48620), high mobility group A5: ChIP-seq (seedling)
- RACK1B_AT (AT1G48630), receptor for activated C kinase 1B: ChIP-seq (seedling)
- PEX3 (AT1G48635), peroxin 3: ChIP-seq (seedling)
- ACT8 (AT1G49240), actin 8: ChIP-seq (seedling)
- CXE5 (AT1G49660), carboxyesterase 5: ChIP-seq (seedling)
- AT1G50000, methyltransferase: ChIP-seq (seedling)
- AT1G50020, tubulin alpha-6 chain: ChIP-seq (seedling)
- THFS (AT1G50480), 10-formyltetrahydrofolate synthetase: ChIP-seq (seedling)
- AT1G51540, Galactose oxidase/kelch repeat superfamily protein: ChIP-seq (seedling)
- AT1G52640, Pentatricopeptide repeat (PPR) superfamily protein: ChIP-seq (seedling)
- CCX4 (AT1G54115), cation calcium exchanger 4: ChIP-seq (seedling)
- EIF4A-2 (AT1G54270), eif4a-2: ChIP-seq (seedling)
- AT1G55240, proteinase inhibitor I4, serpin (DUF716): ChIP-seq (seedling)
- EDA11 (AT1G55420), Cysteine/Histidine-rich C1 domain family protein: ChIP-seq (seedling)
- MPK2 (AT1G59580), mitogen-activated protein kinase homolog 2: ChIP-seq (seedling)
- AT1G60750, NAD(P)-linked oxidoreductase superfamily protein: ChIP-seq (seedling)
- NIK3 (AT1G60800), NSP-interacting kinase 3: ChIP-seq (seedling)
- AT1G62590, pentatricopeptide (PPR) repeat-containing protein: ChIP-seq (seedling)
- AT1G62600, Flavin-binding monooxygenase family protein: ChIP-seq (seedling)
- NRPD1A (AT1G63020), nuclear RNA polymerase D1A: ChIP-seq (seedling)
- ARI8 (AT1G65430), IBR domain-containing protein: ChIP-seq (seedling)
- bZIP (AT1G68880), basic leucine-zipper 8: ChIP-seq (seedling)
- AT1G70350, uncharacterized protein: ChIP-seq (seedling)
- CRK3 (AT1G70530), cysteine-rich RLK (RECEPTOR-like protein kinase) 3: ChIP-seq (seedling)
- AOAT2 (AT1G70580), alanine-2-oxoglutarate aminotransferase 2: ChIP-seq (seedling)
- AT1G70950, TPX2 (targeting protein for Xklp2) protein family: ChIP-seq (seedling)
- AT1G71070, Core-2/I-branching beta-1,6-N-acetylglucosaminyltransferase family protein: ChIP-seq (seedling)
- AT1G71110, uncharacterized protein: ChIP-seq (seedling)
- AT1G72250, Di-glucose binding protein with Kinesin motor domain-containing protein: ChIP-seq (seedling)
- PUM23 (AT1G72320), pumilio 23: ChIP-seq (seedling)
- ALAAT2 (AT1G72330), alanine aminotransferase 2: ChIP-seq (seedling)
- AT1G72490, uncharacterized protein: ChIP-seq (seedling)
- AT1G72855, ncRNA: ChIP-seq (seedling)
- AT1G72900, Toll-Interleukin-Resistance (TIR) domain-containing protein: ChIP-seq (seedling)
- AT1G73050, Glucose-methanol-choline (GMC) oxidoreductase family protein: ChIP-seq (seedling)
- LPA3 (AT1G73060), Low PSII Accumulation 3: ChIP-seq (seedling)
- AT1G73750, alpha/beta hydrolase family protein: ChIP-seq (seedling)
- AT1G73810, Core-2/I-branching beta-1,6-N-acetylglucosaminyltransferase family protein: ChIP-seq (seedling)
- AT1G75490, Integrase-type DNA-binding superfamily protein: ChIP-seq (seedling)
- AT1G75580, SAUR-like auxin-responsive protein family: ChIP-seq (seedling)
- LQY1 (AT1G75690), DnaJ/Hsp40 cysteine-rich domain superfamily protein: ChIP-seq (seedling)
- EMB1793 (AT1G76060), LYR family of Fe/S cluster biogenesis protein: ChIP-seq (seedling)
- AT1G76220, hypothetical protein (DUF241): ChIP-seq (seedling)
- COG0212 (AT1G76730), NagB/RpiA/CoA transferase-like superfamily protein: ChIP-seq (seedling)
- AT1G76740, uncharacterized protein: ChIP-seq (seedling)
- ADH1 (AT1G77120), alcohol dehydrogenase 1: ChIP-seq (seedling)
- AT1G77550, tubulin-tyrosine ligase: ChIP-seq (seedling)
- AT1G77570, Winged helix-turn-helix transcription repressor DNA-binding protein: ChIP-seq (seedling)
- AT1G78480, Prenyltransferase family protein: ChIP-seq (seedling)
- AT1G78910, Pseudouridine synthase family protein: ChIP-seq (seedling)
- AT1G78922, uncharacterized protein: ChIP-seq (seedling)
- NADP-ME4 (AT1G79750), NADP-malic enzyme 4: ChIP-seq (seedling)
- MGT1 (AT1G80900), magnesium transporter 1: ChIP-seq (seedling)
- AT1G80910, vacuolar fusion CCZ1-like protein (DUF1712): ChIP-seq (seedling)
- TOM3 (AT2G02180), tobamovirus multiplication protein 3: ChIP-seq (seedling)
- PSKR1 (AT2G02220), phytosulfokin receptor 1: ChIP-seq (seedling)
- AT2G02680, Cysteine/Histidine-rich C1 domain family protein: ChIP-seq (seedling)
- AT2G05920, Subtilase family protein: ChIP-seq (seedling)
- XTH4 (AT2G06850), xyloglucan endotransglucosylase/hydrolase 4: ChIP-seq (seedling)
- AT2G16660, Major facilitator superfamily protein: ChIP-seq (seedling)
- AT2G17140, Pentatricopeptide repeat (PPR) superfamily protein: ChIP-seq (seedling)
- AT2G17360, Ribosomal protein S4 (RPS4A) family protein: ChIP-seq (seedling)
- MSRA5 (AT2G18030), Peptide methionine sulfoxide reductase family protein: ChIP-seq (seedling)
- AT2G18210, uncharacterized protein: ChIP-seq (seedling)
- AT2G19350, transmembrane protein (DUF872): ChIP-seq (seedling)
- RPT2b (AT2G20140), AAA-type ATPase family protein: ChIP-seq (seedling)
- AT2G20142, Toll-Interleukin-Resistance (TIR) domain family protein: ChIP-seq (seedling)
- AT2G20725, CAAX amino terminal protease family protein: ChIP-seq (seedling)
- AT2G20920, chaperone (DUF3353): ChIP-seq (seedling)
- AT2G21500, RING/U-box superfamily protein: ChIP-seq (seedling)
- AT2G21510, DNAJ heat shock N-terminal domain-containing protein: ChIP-seq (seedling)
- AT2G22100, RNA-binding (RRM/RBD/RNP motifs) family protein: ChIP-seq (seedling)
- AT2G22120, RING/FYVE/PHD zinc finger superfamily protein: ChIP-seq (seedling)
- NET2D (AT2G22560), Kinase interacting (KIP1-like) family protein: ChIP-seq (seedling)
- AT2G22650, FAD-dependent oxidoreductase family protein: ChIP-seq (seedling)
- AT2G22660, DNA-binding protein, putative (duplicated DUF1399): ChIP-seq (seedling)
- AT2G22942, growth factor: ChIP-seq (seedling)
- scpl10 (AT2G23000), serine carboxypeptidase-like 10: ChIP-seq (seedling)
- NRAMP3 (AT2G23150), natural resistance-associated macrophage protein 3: ChIP-seq (seedling)
- CYP96A1 (AT2G23180), cytochrome P450, family 96, subfamily A, polypeptide 1: ChIP-seq (seedling)
- CLF (AT2G23380), SET domain-containing protein: ChIP-seq (seedling)
- AT2G24130, Leucine-rich receptor-like protein kinase family protein: ChIP-seq (seedling)
- AT2G24290, ubiquitin-associated protein (DUF1068): ChIP-seq (seedling)
- AT2G25200, hypothetical protein (DUF868): ChIP-seq (seedling)
- CYP705A9 (AT2G27010), cytochrome P450, family 705, subfamily A, polypeptide 9: ChIP-seq (seedling)
- AT2G27200, P-loop containing nucleoside triphosphate hydrolases superfamily protein: ChIP-seq (seedling)
- AT2G27660, Cysteine/Histidine-rich C1 domain family protein: ChIP-seq (seedling)
- FRU (AT2G28160), FER-like regulator of iron uptake: ChIP-seq (seedling)
- GSTU3 (AT2G29470), glutathione S-transferase tau 3: ChIP-seq (seedling)
- AT2G30945, ncRNA: ChIP-seq (seedling)
- AT2G32020, Acyl-CoA N-acyltransferases (NAT) superfamily protein: ChIP-seq (seedling)
- PTAC18 (AT2G32180), plastid transcriptionally active 18: ChIP-seq (seedling)
- AT2G33510, ATP-dependent RNA helicase: ChIP-seq (seedling)
- AT2G34930, disease resistance family protein / LRR family protein: ChIP-seq (seedling)
- AT2G36350, Protein kinase superfamily protein: ChIP-seq (seedling)
- DML1 (AT2G36490), demeter-like 1: ChIP-seq (seedling)
- AT2G36770, UDP-Glycosyltransferase superfamily protein: ChIP-seq (seedling)
- MAT3 (AT2G36880), methionine adenosyltransferase 3: ChIP-seq (seedling)
- WRKY33 (AT2G38470), WRKY DNA-binding protein 33: ChIP-seq (seedling)
- AT2G38800, Plant calmodulin-binding protein-like protein: ChIP-seq (seedling)
- AT2G39260, regulator of nonsense transcripts UPF2: ChIP-seq (seedling)
- WRKY54 (AT2G40750), WRKY DNA-binding protein 54: ChIP-seq (seedling)
- AT2G40860, protein kinase family protein / protein phosphatase 2C (PP2C) family protein: ChIP-seq (seedling)
- AT2G40980, Protein kinase superfamily protein: ChIP-seq (seedling)
- GK-1 (AT2G41880), guanylate kinase 1: ChIP-seq (seedling)
- AT2G42450, alpha/beta-Hydrolases superfamily protein: ChIP-seq (seedling)
- AT2G43030, Ribosomal protein L3 family protein: ChIP-seq (seedling)
- AT2G44065, Ribosomal protein L2 family: ChIP-seq (seedling)
- AT2G44360, ecotropic viral integration site protein: ChIP-seq (seedling)
- AT2G44525, NADH dehydrogenase ubiquinone 1 alpha subcomplex assembly factor-like protein (DUF498/DUF598): ChIP-seq (seedling)
- WRKY12 (AT2G44745), WRKY family transcription factor: ChIP-seq (seedling)
- AT2G45030, Translation elongation factor EFG/EF2 protein: ChIP-seq (seedling)
- AT2G46160, RING/U-box superfamily protein: ChIP-seq (seedling)
- GulLO2 (AT2G46750), D-arabinono-1,4-lactone oxidase family protein: ChIP-seq (seedling)
- AT2G47090, zinc ion binding/nucleic acid binding protein: ChIP-seq (seedling)
- DUF6 (AT2G47230), agenet domain protein (DOMAIN OF UNKNOWN FUNCTION 724 6): ChIP-seq (seedling)
- UNE5 (AT2G47470), thioredoxin family protein: ChIP-seq (seedling)
- AT3G02320, N2,N2-dimethylguanosine tRNA methyltransferase: ChIP-seq (seedling)
- GAUT9 (AT3G02350), galacturonosyltransferase 9: ChIP-seq (seedling)
- AT3G03060, P-loop containing nucleoside triphosphate hydrolases superfamily protein: ChIP-seq (seedling)
- AT3G03130, lisH domain-like protein: ChIP-seq (seedling)
- AT3G03620, MATE efflux family protein: ChIP-seq (seedling)
- emb1974 (AT3G07060), NHL domain-containing protein: ChIP-seq (seedling)
- AT3G07110, Ribosomal protein L13 family protein: ChIP-seq (seedling)
- AT3G08600, transmembrane protein, putative (DUF1191): ChIP-seq (seedling)
- AT3G09320, DHHC-type zinc finger family protein: ChIP-seq (seedling)
- AT3G09860, actin T1-like protein: ChIP-seq (seedling)
- MEE67 (AT3G10110), Mitochondrial import inner membrane translocase subunit Tim17/Tim22/Tim23 family protein: ChIP-seq (seedling)
- NUP1 (AT3G10650), nuclear pore complex protein: ChIP-seq (seedling)
- AT3G10880, tropomyosin: ChIP-seq (seedling)
- AT3G12510, MADS-box family protein: ChIP-seq (seedling)
- PIE1 (AT3G12810), SNF2 domain-containing protein / helicase domain-containing protein: ChIP-seq (seedling)
- AT3G12830, SAUR-like auxin-responsive protein family: ChIP-seq (seedling)
- ATSPO11-1 (AT3G13170), Spo11/DNA topoisomerase VI, subunit A protein: ChIP-seq (seedling)
- FUS9 (AT3G13550), Ubiquitin-conjugating enzyme family protein: ChIP-seq (seedling)
- AT3G14067, Subtilase family protein: ChIP-seq (seedling)
- CYP72A8 (AT3G14620), cytochrome P450, family 72, subfamily A, polypeptide 8: ChIP-seq (seedling)
- AT3G14750, structural maintenance of chromosomes domain protein: ChIP-seq (seedling)
- AT3G15358, uncharacterized protein: ChIP-seq (seedling)
- IAA19 (AT3G15540), indole-3-acetic acid inducible 19: ChIP-seq (seedling)
- PDX1.2 (AT3G16050), pyridoxine biosynthesis 1.2: ChIP-seq (seedling)
- AT3G16840, P-loop containing nucleoside triphosphate hydrolases superfamily protein: ChIP-seq (seedling)
- GAD5 (AT3G17760), glutamate decarboxylase 5: ChIP-seq (seedling)
- AT3G18210, 2-oxoglutarate (2OG) and Fe(II)-dependent oxygenase superfamily protein: ChIP-seq (seedling)
- ILR2 (AT3G18485), iaa-leucine resistant 2: ChIP-seq (seedling)
- MKS1 (AT3G18690), MAP kinase substrate 1: ChIP-seq (seedling)
- CYP705A19 (AT3G20100), cytochrome P450, family 705, subfamily A, polypeptide 19: ChIP-seq (seedling)
- AT3G20650, mRNA capping enzyme family protein: ChIP-seq (seedling)
- AT3G20870, ZIP metal ion transporter family: ChIP-seq (seedling)
- BBX32 (AT3G21150), B-box 32: ChIP-seq (seedling)
- AT3G21320, EARLY FLOWERING protein: ChIP-seq (seedling)
- ICL (AT3G21720), isocitrate lyase: ChIP-seq (seedling)
- AOX1A (AT3G22370), alternative oxidase 1A: ChIP-seq (seedling)
- AT3G22850, aluminum induced protein with YGL and LRDR motifs: ChIP-seq (seedling)
- AT3G23550, MATE efflux family protein: ChIP-seq (seedling)
- MYB305 (AT3G24310), myb domain protein 305: ChIP-seq (seedling)
- AT3G26580, Tetratricopeptide repeat (TPR)-like superfamily protein: ChIP-seq (seedling)
- AT3G26820, Esterase/lipase/thioesterase family protein: ChIP-seq (seedling)
- UKL5 (AT3G27440), uridine kinase-like 5: ChIP-seq (seedling)
- AT3G27809, uncharacterized protein: ChIP-seq (seedling)
- RPL12-A (AT3G27830), ribosomal protein L12-A: ChIP-seq (seedling)
- RPL12-C (AT3G27850), ribosomal protein L12-C: ChIP-seq (seedling)
- AT3G27884, ncRNA: ChIP-seq (seedling)
- AT3G45310, Cysteine proteinases superfamily protein: ChIP-seq (seedling)
- AT3G46280, kinase-like protein: ChIP-seq (seedling)
- AT3G47020, F-box and associated interaction domains-containing protein: ChIP-seq (seedling)
- PIMT1 (AT3G48330), protein-l-isoaspartate methyltransferase 1: ChIP-seq (seedling)
- CXE13 (AT3G48700), carboxyesterase 13: ChIP-seq (seedling)
- LSU3 (AT3G49570), response to low sulfur 3: ChIP-seq (seedling)
- AT3G49950, GRAS family transcription factor: ChIP-seq (seedling)
- AT3G50190, transmembrane protein, putative (DUF247): ChIP-seq (seedling)
- HEC2 (AT3G50330), basic helix-loop-helix (bHLH) DNA-binding superfamily protein: ChIP-seq (seedling)
- AT3G50430, golgin: ChIP-seq (seedling)
- PSBO2 (AT3G50820), photosystem II subunit O-2: ChIP-seq (seedling)
- BZIP24 (AT3G51960), basic leucine zipper 24: ChIP-seq (seedling)
- AT3G52220, leukocyte immunoglobulin-like receptor family A protein: ChIP-seq (seedling)
- AT3G52250, Duplicated homeodomain-like superfamily protein: ChIP-seq (seedling)
- AT3G52670, miscRNA: ChIP-seq (seedling)
- MDAR1 (AT3G52880), monodehydroascorbate reductase 1: ChIP-seq (seedling)
- UGT73C7 (AT3G53160), UDP-glucosyl transferase 73C7: ChIP-seq (seedling)
- LOG4 (AT3G53450), Putative lysine decarboxylase family protein: ChIP-seq (seedling)
- PUB14 (AT3G54850), plant U-box 14: ChIP-seq (seedling)
- ABCG18 (AT3G55110), ABC-2 type transporter family protein: ChIP-seq (seedling)
- UBC14 (AT3G55380), ubiquitin-conjugating enzyme 14: ChIP-seq (seedling)
- AT3G55960, Haloacid dehalogenase-like hydrolase (HAD) superfamily protein: ChIP-seq (seedling)
- AT3G56120, S-adenosyl-L-methionine-dependent methyltransferases superfamily protein: ChIP-seq (seedling)
- AT3G56290, potassium transporter: ChIP-seq (seedling)
- BZIP49 (AT3G56660), basic region/leucine zipper motif protein 49: ChIP-seq (seedling)
- AT3G57350, Nucleoporin interacting component (Nup93/Nic96-like) family protein: ChIP-seq (seedling)
- BZIP61 (AT3G58120), Basic-leucine zipper (bZIP) transcription factor family protein: ChIP-seq (seedling)
- AT3G58940, F-box/RNI-like superfamily protein: ChIP-seq (seedling)
- AT3G60050, Pentatricopeptide repeat (PPR) superfamily protein: ChIP-seq (seedling)
- ABCC9 (AT3G60160), multidrug resistance-associated protein 9: ChIP-seq (seedling)
- AT3G61410, U-box kinase family protein: ChIP-seq (seedling)
- AT3G61790, Protein with RING/U-box and TRAF-like domain: ChIP-seq (seedling)
- AT3G62630, stress response NST1-like protein (DUF1645): ChIP-seq (seedling)
- MBD4 (AT3G63030), methyl-CPG-binding domain 4: ChIP-seq (seedling)
- CSP41A (AT3G63140), chloroplast stem-loop binding protein of 41 kDa: ChIP-seq (seedling)
- BIL4 (AT3G63310), Bax inhibitor-1 family protein: ChIP-seq (seedling)
- LBD31 (AT4G00210), LOB domain-containing protein 31: ChIP-seq (seedling)
- AT4G01865, tRNA-Phe: ChIP-seq (seedling)
- GATL6 (AT4G02130), galacturonosyltransferase 6: ChIP-seq (seedling)
- AT4G02465, uncharacterized protein: ChIP-seq (seedling)
- AT4G02620, vacuolar ATPase subunit F family protein: ChIP-seq (seedling)
- AT4G02630, Protein kinase superfamily protein: ChIP-seq (seedling)
- TPC1 (AT4G03560), two-pore channel 1: ChIP-seq (seedling)
- CRK36 (AT4G04490), cysteine-rich RLK (RECEPTOR-like protein kinase) 36: ChIP-seq (seedling)
- AT4G09500, UDP-Glycosyltransferase superfamily protein: ChIP-seq (seedling)
- AT4G09750, NAD(P)-binding Rossmann-fold superfamily protein: ChIP-seq (seedling)
- AT4G10910, uncharacterized protein: ChIP-seq (seedling)
- AT4G11350, transferring glycosyl group transferase (DUF604): ChIP-seq (seedling)
- AT4G12050, Putative AT-hook DNA-binding family protein: ChIP-seq (seedling)
- AT4G13710, Pectin lyase-like superfamily protein: ChIP-seq (seedling)
- AT4G14230, CBS domain protein with a domain protein (DUF21): ChIP-seq (seedling)
- AT4G14370, Disease resistance protein (TIR-NBS-LRR class) family: ChIP-seq (seedling)
- AT4G15240, glycosyltransferase (DUF604): ChIP-seq (seedling)
- AT4G16490, ARM repeat superfamily protein: ChIP-seq (seedling)
- NS1 (AT4G17300), Class II aminoacyl-tRNA and biotin synthetases superfamily protein: ChIP-seq (seedling)
- AT4G19985, Acyl-CoA N-acyltransferases (NAT) superfamily protein: ChIP-seq (seedling)
- AT4G20320, CTP synthase family protein: ChIP-seq (seedling)
- AT4G21310, transmembrane protein, putative (DUF1218): ChIP-seq (seedling)
- CRK29 (AT4G21410), cysteine-rich RLK (RECEPTOR-like protein kinase) 29: ChIP-seq (seedling)
- SPHK1 (AT4G21540), sphingosine kinase 1: ChIP-seq (seedling)
- EMB1290 (AT4G23250), cysteine-rich receptor-like protein kinase 17: ChIP-seq (seedling)
- AT4G23460, Adaptin family protein: ChIP-seq (seedling)
- TRE1 (AT4G24040), trehalase 1: ChIP-seq (seedling)
- AT4G24370, uncharacterized protein: ChIP-seq (seedling)
- AT4G24380, dihydrofolate reductase: ChIP-seq (seedling)
- XTH14 (AT4G25820), xyloglucan endotransglucosylase/hydrolase 14: ChIP-seq (seedling)
- AT4G26370, antitermination NusB domain-containing protein: ChIP-seq (seedling)
- AT4G29520, nucleophosmin: ChIP-seq (seedling)
- AT4G29530, Pyridoxal phosphate phosphatase-related protein: ChIP-seq (seedling)
- AT4G29570, Cytidine/deoxycytidylate deaminase family protein: ChIP-seq (seedling)
- ACHT2 (AT4G29670), atypical CYS HIS rich thioredoxin 2: ChIP-seq (seedling)
- VIP3 (AT4G29830), Transducin/WD40 repeat-like superfamily protein: ChIP-seq (seedling)
- MTO2 (AT4G29840), Pyridoxal-5'-phosphate-dependent enzyme family protein: ChIP-seq (seedling)
- scpl29 (AT4G30810), serine carboxypeptidase-like 29: ChIP-seq (seedling)
- AT4G31070, PPR superfamily protein: ChIP-seq (seedling)
- AT4G31330, transmembrane protein, putative (Protein of unknown function, DUF599): ChIP-seq (seedling)
- AT4G32190, Myosin heavy chain-related protein: ChIP-seq (seedling)
- MEF8S (AT4G32450), Pentatricopeptide repeat (PPR) superfamily protein: ChIP-seq (seedling)
- AT4G32530, ATPase, F0/V0 complex, subunit C protein: ChIP-seq (seedling)
- YUC1 (AT4G32540), Flavin-binding monooxygenase family protein: ChIP-seq (seedling)
- AT4G32680, uncharacterized protein: ChIP-seq (seedling)
- GLB3 (AT4G32690), hemoglobin 3: ChIP-seq (seedling)
- PFK6 (AT4G32840), phosphofructokinase 6: ChIP-seq (seedling)
- AT4G33400, Vacuolar import/degradation, Vid27-related protein: ChIP-seq (seedling)
- SPPL1 (AT4G33410), SIGNAL PEPTIDE PEPTIDASE-LIKE 1: ChIP-seq (seedling)
- MRL1 (AT4G34830), Pentatricopeptide repeat (PPR) superfamily protein: ChIP-seq (seedling)
- AT4G34840, Phosphorylase superfamily protein: ChIP-seq (seedling)
- AT4G35980, uncharacterized protein: ChIP-seq (seedling)
- AT4G35985, Senescence/dehydration-associated protein-like protein: ChIP-seq (seedling)
- AT4G36390, Methylthiotransferase: ChIP-seq (seedling)
- HB40 (AT4G36740), homeobox protein 40: ChIP-seq (seedling)
- CYP81H1 (AT4G37310), cytochrome P450, family 81, subfamily H, polypeptide 1: ChIP-seq (seedling)
- CGL1 (AT4G38240), alpha-1,3-mannosyl-glycoprotein beta-1,2-N-acetylglucosaminyltransferase: ChIP-seq (seedling)
- AT4G38545, ncRNA: ChIP-seq (seedling)
- AT4G38550, phospholipase-like protein (PEARLI 4) family protein: ChIP-seq (seedling)
- VHA-C3 (AT4G38920), vacuolar-type H[+]-ATPase C3: ChIP-seq (seedling)
- EMB2453 (AT4G39620), Tetratricopeptide repeat (TPR)-like superfamily protein: ChIP-seq (seedling)
- AT5G01300, PEBP (phosphatidylethanolamine-binding protein) family protein: ChIP-seq (seedling)
- AT5G01420, Glutaredoxin family protein: ChIP-seq (seedling)
- ROPGEF7 (AT5G02010), RHO guanyl-nucleotide exchange factor 7: ChIP-seq (seedling)
- AT5G02021: ChIP-seq (seedling)
- AT5G02025, tRNA-Gly: ChIP-seq (seedling)
- AT5G02440, 60S ribosomal protein L36: ChIP-seq (seedling)
- AT5G02530, RNA-binding (RRM/RBD/RNP motifs) family protein: ChIP-seq (seedling)
- AT5G02860, Pentatricopeptide repeat (PPR) superfamily protein: ChIP-seq (seedling)
- IMPA-9 (AT5G03070), importin alpha isoform 9: ChIP-seq (seedling)
- AT5G03710, replication factor C large subunit: ChIP-seq (seedling)
- AT5G05480, Peptide-N4-(N-acetyl-beta-glucosaminyl)asparagine amidase A protein: ChIP-seq (seedling)
- AT5G06220, LETM1-like protein: ChIP-seq (seedling)
- TCP11 (AT5G08330), TCP family transcription factor: ChIP-seq (seedling)
- DIC3 (AT5G09470), dicarboxylate carrier 3: ChIP-seq (seedling)
- PPa6 (AT5G09650), pyrophosphorylase 6: ChIP-seq (seedling)
- ACT7 (AT5G09810), actin 7: ChIP-seq (seedling)
- AT5G10820, Major facilitator superfamily protein: ChIP-seq (seedling)
- AT5G10830, S-adenosyl-L-methionine-dependent methyltransferases superfamily protein: ChIP-seq (seedling)
- DiT1 (AT5G12860), dicarboxylate transporter 1: ChIP-seq (seedling)
- AT5G15320, ATP synthase E chain: ChIP-seq (seedling)
- AT5G15802, chaperone: ChIP-seq (seedling)
- AAE5 (AT5G16370), acyl activating enzyme 5: ChIP-seq (seedling)
- AT5G16375, tRNA-Ser: ChIP-seq (seedling)
- TIC40 (AT5G16620), hydroxyproline-rich glycoprotein family protein: ChIP-seq (seedling)
- HSF3 (AT5G16820), heat shock factor 3: ChIP-seq (seedling)
- TRP1 (AT5G17990), tryptophan biosynthesis 1: ChIP-seq (seedling)
- AT5G19430, RING/U-box superfamily protein: ChIP-seq (seedling)
- STT3A (AT5G19690), staurosporin and temperature sensitive 3-like A: ChIP-seq (seedling)
- GONST4 (AT5G19980), golgi nucleotide sugar transporter 4: ChIP-seq (seedling)
- AT5G20790, uncharacterized protein: ChIP-seq (seedling)
- DPB2 (AT5G22110), DNA polymerase epsilon subunit B2: ChIP-seq (seedling)
- AT5G22460, alpha/beta-Hydrolases superfamily protein: ChIP-seq (seedling)
- AT5G22608, uncharacterized protein: ChIP-seq (seedling)
- RAD5 (AT5G22750), DNA/RNA helicase protein: ChIP-seq (seedling)
- CDF1 (AT5G23040), cell growth defect factor-like protein (DUF3353): ChIP-seq (seedling)
- AT5G23950, Calcium-dependent lipid-binding (CaLB domain) family protein: ChIP-seq (seedling)
- CYP714A1 (AT5G24910), cytochrome P450, family 714, subfamily A, polypeptide 1: ChIP-seq (seedling)
- ZFP3 (AT5G25160), zinc finger protein 3: ChIP-seq (seedling)
- ESE3 (AT5G25190), Integrase-type DNA-binding superfamily protein: ChIP-seq (seedling)
- MSS1 (AT5G26340), Major facilitator superfamily protein: ChIP-seq (seedling)
- AT5G27650, Tudor/PWWP/MBT superfamily protein: ChIP-seq (seedling)
- DEG14 (AT5G27660), Trypsin family protein with PDZ domain-containing protein: ChIP-seq (seedling)
- AT5G27730, heparan-alpha-glucosaminide N-acetyltransferase-like protein (DUF1624): ChIP-seq (seedling)
- AT5G36925, uncharacterized protein: ChIP-seq (seedling)
- AT5G37010, rho GTPase-activating protein: ChIP-seq (seedling)
- AT5G38520, alpha/beta-Hydrolases superfamily protein: ChIP-seq (seedling)
- AIG2L (AT5G39720), avirulence induced protein 2 like protein: ChIP-seq (seedling)
- AT5G39890, 2-aminoethanethiol dioxygenase, putative (DUF1637): ChIP-seq (seedling)
- RLP54 (AT5G40170), receptor like protein 54: ChIP-seq (seedling)
- AT5G40180, Pmr5/Cas1p GDSL/SGNH-like acyl-esterase family protein: ChIP-seq (seedling)
- EMB3012 (AT5G40480), embryo defective 3012: ChIP-seq (seedling)
- AT5G41270, RNase P Rpr2/Rpp21 subunit domain protein: ChIP-seq (seedling)
- AT5G41970, Metal-dependent protein hydrolase: ChIP-seq (seedling)
- BIP2 (AT5G42020), Heat shock protein 70 (Hsp 70) family protein: ChIP-seq (seedling)
- ZF3 (AT5G43170), zinc-finger protein 3: ChIP-seq (seedling)
- AT5G44490, FBD, F-box, Skp2-like and Leucine Rich Repeat domains containing protein: ChIP-seq (seedling)
- DSS1(V) (AT5G45010), DSS1 homolog on chromosome V: ChIP-seq (seedling)
- AT5G45020, Glutathione S-transferase family protein: ChIP-seq (seedling)
- MIR168b (AT5G45307), ncRNA: ChIP-seq (seedling)
- AT5G45660, adenine phosphoribosyltransferase: ChIP-seq (seedling)
- AT5G46900, Bifunctional inhibitor/lipid-transfer protein/seed storage 2S albumin superfamily protein: ChIP-seq (seedling)
- AT5G47170, uncharacterized protein: ChIP-seq (seedling)
- PGLP2 (AT5G47760), 2-phosphoglycolate phosphatase 2: ChIP-seq (seedling)
- AT5G48290, Heavy metal transport/detoxification superfamily protein: ChIP-seq (seedling)
- AT5G48657, defense protein-like protein: ChIP-seq (seedling)
- AT5G49220, hypothetical protein (DUF789): ChIP-seq (seedling)
- AT5G49665, Zinc finger (C3HC4-type RING finger) family protein: ChIP-seq (seedling)
- AT5G49950, alpha/beta-Hydrolases superfamily protein: ChIP-seq (seedling)
- PAP27 (AT5G50400), purple acid phosphatase 27: ChIP-seq (seedling)
- AT5G51400, PLAC8 family protein: ChIP-seq (seedling)
- AT5G52820, WD-40 repeat family protein / notchless protein: ChIP-seq (seedling)
- CB5-E (AT5G53560), cytochrome B5 isoform E: ChIP-seq (seedling)
- ILL3 (AT5G54140), IAA-leucine-resistant (ILR1)-like 3: ChIP-seq (seedling)
- DFL1 (AT5G54510), Auxin-responsive GH3 family protein: ChIP-seq (seedling)
- PDC2 (AT5G54960), pyruvate decarboxylase-2: ChIP-seq (seedling)
- AT5G54970, uncharacterized protein: ChIP-seq (seedling)
- EXPA14 (AT5G56320), expansin A14: ChIP-seq (seedling)
- MT1B (AT5G56795), metallothionein 1B: ChIP-seq (seedling)
- AT5G56800, Protein with RNI-like/FBD-like domain: ChIP-seq (seedling)
- LUT2 (AT5G57030), Lycopene beta/epsilon cyclase protein: ChIP-seq (seedling)
- VDAC4 (AT5G57490), voltage dependent anion channel 4: ChIP-seq (seedling)
- MYB36 (AT5G57620), myb domain protein 36: ChIP-seq (seedling)
- AT5G58840, Subtilase family protein: ChIP-seq (seedling)
- EXO70H7 (AT5G59730), exocyst subunit exo70 family protein H7: ChIP-seq (seedling)
- ABCF1 (AT5G60790), ABC transporter family protein: ChIP-seq (seedling)
- AT5G62560, RING/U-box superfamily protein with ARM repeat domain-containing protein: ChIP-seq (seedling)
- AT5G63410, Leucine-rich repeat protein kinase family protein: ChIP-seq (seedling)
- HDH (AT5G63890), histidinol dehydrogenase: ChIP-seq (seedling)
- AT5G63900, Acyl-CoA N-acyltransferase with RING/FYVE/PHD-type zinc finger domain-containing protein: ChIP-seq (seedling)
- XYP1 (AT5G64080), Bifunctional inhibitor/lipid-transfer protein/seed storage 2S albumin superfamily protein: ChIP-seq (seedling)
- AT5G64400, CHCH domain protein: ChIP-seq (seedling)
- AT5G64910, Serine/Threonine-kinase: ChIP-seq (seedling)
- AT5G65260, RNA-binding (RRM/RBD/RNP motifs) family protein: ChIP-seq (seedling)
- RABA4a (AT5G65270), RAB GTPase homolog A4A: ChIP-seq (seedling)
- AT5G66090, cell wall integrity/stress response component: ChIP-seq (seedling)

Regulator gene: AT1G77450, NAC domain containing protein 32
